SNR79 (SGD:S000007313)
Organism: Saccharomyces cerevisiae S288C
Type: Gene Ontology causal activity model

Annotated activities:
- SNR79 acts in rRNA methylation [PMID 10024243]
- SNR79 has rRNA 2'-O-ribose methylation guide activity [PMID 10024243]
Other statements:
- SNR79 (located in nucleolus) [PMID 10024243]
- SNR79 (part of box C/D methylation guide snoRNP complex) [PMID 10024243]